Pathway figure: Identification of WRKY transcription factors involved in regulating the biosynthesis of the anti-cancer drug camptothecin in Ophiorrhiza pumila
Paper: Identification of WRKY transcription factors involved in regulating the biosynthesis of the anti-cancer drug camptothecin in Ophiorrhiza pumila. Can Wang, et al. Hortic Res. 2022;9:uhac099. PMC9250654, F10

Caption: Model of the regulation of camptothecin biosynthesis by OpWRKY6 in O. pumila. The OpWRKY6 transcription factor negatively regulates camptothecin biosynthesis by directly binding and inhibiting biosynthesis genes in the shikimate pathway (OpTDC) and iridoid pathway (OpGES, Op10HGO, and Op7DLH).
